MNXR95067: 5-Dehydro-D-gluconate transport (transport mechanism unknown - evidence from biolog data)

Reaction: 5-dehydro-D-gluconate [side 1] = 5-dehydro-D-gluconate [side 2]
Mass and charge balanced. Transport between compartments.
Compounds:
- 5-dehydro-D-gluconate (MNXM963; chebi:58143), C6H9O7, charge -1, SMILES O=C(CO)[C@@H](O)[C@H](O)[C@@H](O)C(=O)[O-]

The same reaction in each source database:
- BiGG 5DGLCN_Et (5-Dehydro-D-gluconate transport (transport mechanism unknown - evidence from biolog data)): 5-Dehydro-D-gluconate [cytosol] = 5-Dehydro-D-gluconate [extracellular]
- BiGG 5DGLCNtex (5-Dehydro-D-gluconate transport via diffusion (extracellular to periplasm)): 5-Dehydro-D-gluconate [periplasm] = 5-Dehydro-D-gluconate [extracellular]
- BiGG EX_5dglcn_e (5-Dehydro-D-gluconate exchange): 5-Dehydro-D-gluconate [model boundary] = 5-Dehydro-D-gluconate [extracellular]
- ModelSEED rxn08012 (5-Dehydro-D-gluconate transport via diffusion (extracellular to periplasm); 5-Dehydro-D-gluconate transport via diffusion; 5DGLCNtex): 5-Dehydrogluconate [inside] = 5-Dehydrogluconate [outside]
